pathway: Metabolism of xenobiotics by cytochrome P450

ModelSEED model template for Gram-positive bacteria, version 7. Each reaction is followed by the functional roles that bring it into a model.

NADPH + O2 + H+ + Naphthalene => H2O + NADP + (1R,2S)-Naphthalene epoxide (rxn04807; conditional)
GSH + (1R,2S)-Naphthalene epoxide <=> (1R)-Hydroxy-(2R)-glutathionyl-1,2-dihydronaphthalene (rxn04809; conditional)
NADPH + O2 + H+ + Naphthalene => H2O + NADP + (1S,2R)-Naphthalene epoxide (rxn04808; conditional)
GSH + (1S,2R)-Naphthalene epoxide <=> (1R)-Glutathionyl-(2R)-hydroxy-1,2-dihydronaphthalene (rxn04810; conditional)
NADPH + O2 + H+ + 1-Nitronaphthalene => H2O + NADP + 1-Nitronaphthalene-7,8-oxide (rxn04828; conditional)
GSH + 1-Nitronaphthalene-7,8-oxide <=> 1-Nitro-7-hydroxy-8-glutathionyl-7,8-dihydronaphthalene (rxn04830; conditional)
NADPH + O2 + H+ + 1-Nitronaphthalene => H2O + NADP + 1-Nitronaphthalene-5,6-oxide (rxn04829; conditional)
GSH + 1-Nitronaphthalene-5,6-oxide <=> 1-Nitro-5-hydroxy-6-glutathionyl-5,6-dihydronaphthalene (rxn04832; conditional)
NADPH + O2 + H+ + Bromobenzene => H2O + NADP + Bromobenzene-3,4-oxide (rxn04869; conditional)
GSH + Bromobenzene-3,4-oxide <=> 3,4-Dihydro-3-hydroxy-4-S-glutathionyl bromobenzene (rxn04872; conditional)
NADPH + O2 + H+ + Bromobenzene => H2O + NADP + Bromobenzene-2,3-oxide (rxn04871; conditional)
GSH + Bromobenzene-2,3-oxide <=> 2,3-Dihydro-2-S-glutathionyl-3-hydroxy bromobenzene (rxn04873; conditional)
Bromobenzene-3,4-oxide <=> 4-Bromophenol (rxn04876; gapfilling)
H2O + Bromobenzene-3,4-oxide <=> Bromobenzene-3,4-dihydrodiol (rxn04874; conditional)
Bromobenzene-2,3-oxide <=> 2-Bromophenol (rxn04877; gapfilling)
H2O + Bromobenzene-2,3-oxide <=> Bromobenzene-2,3-dihydrodiol (rxn04875; conditional)
NADPH + O2 + 4-Bromophenol => H2O + NADP + 4-Bromophenol-2,3-epoxide (rxn04878; conditional)
H+ + 4-Bromophenol-2,3-epoxide <=> 4-Bromocatechol (rxn04879; gapfilling)
NADPH + O2 + H+ + Benzpyrene => H2O + NADP + Benzo[a]pyrene-9,10-oxide (rxn04882; conditional)
NADPH + O2 + H+ + Benzpyrene => H2O + NADP + Benzo[a]pyrene-7,8-oxide (rxn04883; conditional)
H2O + Benzo[a]pyrene-7,8-oxide <=> Benzo[a]pyrene-7,8-diol (rxn04885; conditional)
GSH + Benzo[a]pyrene-7,8-diol <=> H2O + 7,8-Dihydro-7-hydroxy-8-S-glutathionyl-benzo[a]pyrene (rxn04887; conditional)
NADPH + O2 + H+ + Benzpyrene => H2O + NADP + Benzo[a]pyrene-4,5-oxide (rxn04884; conditional)
GSH + Benzo[a]pyrene-4,5-oxide <=> 4,5-Dihydro-4-hydroxy-5-S-glutathionyl-benzo[a]pyrene (rxn04886; conditional)
Benzo[a]pyrene-9,10-oxide <=> 9-Hydroxybenzo[a]pyrene (rxn04889; gapfilling)
NADPH + O2 + H+ + 9-Hydroxybenzo[a]pyrene => H2O + NADP + 9-Hydroxybenzo[a]pyrene-4,5-oxide (rxn04890; conditional)
NADPH + O2 + H+ + Vinylidene chloride => H2O + NADP + 2,2-Dichloroacetaldehyde (rxn04891; conditional)
GSH + 2,2-Dichloroacetaldehyde <=> S-(2,2-Dichloro-1-hydroxy)ethyl glutathione (rxn04894; conditional)
NADPH + O2 + H+ + Vinylidene chloride => H2O + NADP + 2,2-Dichlorooxirane (rxn04892; conditional)
GSH + 2,2-Dichlorooxirane <=> H+ + Cl- + 2-(S-Glutathionyl)acetyl chloride (rxn04895; conditional)
GSH + 2-(S-Glutathionyl)acetyl chloride <=> H+ + Cl- + 2-(S-Glutathionyl)acetyl glutathione (rxn07181; conditional)
H2O + 2-(S-Glutathionyl)acetyl glutathione <=> GSH + H+ + 2-S-Glutathionyl acetate (rxn04927; gapfilling)
NADPH + O2 + H+ + Vinylidene chloride => H2O + NADP + Chloroacetyl chloride (rxn04893; conditional)
GSH + Chloroacetyl chloride <=> H+ + Cl- + S-(2-Chloroacetyl)glutathione (rxn04896; conditional)
H2O + 2,2-Dichloroacetaldehyde <=> 2,2-Dichloro-1,1-ethanediol (rxn04898; gapfilling)
NADPH + O2 + H+ + TCE => H2O + NADP + TCE epoxide (rxn04901; conditional)
TCE epoxide <=> Dichloroacetyl chloride (rxn04905; gapfilling)
NADPH + O2 + H+ + TCE => H2O + NADP + Chloral (rxn04902; conditional)
GSH + TCE <=> H+ + Cl- + DCVG (rxn04903; conditional)
H2O + Chloral <=> Chloral hydrate (rxn04904; gapfilling)
NAD + Chloral hydrate <=> NADH + 2 H+ + Trichloroacetate (rxn04907; conditional)
NADH + H+ + Chloral hydrate <=> H2O + NAD + Trichloroethanol (rxn04908; conditional)
UDPglucuronate + Trichloroethanol <=> UDP + Urochloralic acid (rxn04909; conditional)
NADPH + O2 + 1,2-Dibromoethane => H2O + NADP + HBr + 2-Bromoacetaldehyde (rxn04915; conditional)
GSH + 2-Bromoacetaldehyde <=> H+ + HBr + S-(Formylmethyl)glutathione (rxn04919; conditional)
GSH + 1,2-Dibromoethane <=> H+ + 2 HBr + Glutathione episulfonium ion (rxn04916; conditional)
H2O + Glutathione episulfonium ion <=> H+ + S-(2-Hydroxyethyl)glutathione (rxn04920; gapfilling)
GSH + (1S,2R)-Naphthalene epoxide <=> (1S)-Hydroxy-(2S)-glutathionyl-1,2-dihydronaphthalene (rxn04811; conditional)
(1R,2S)-Naphthalene epoxide <=> 1-Naphthol (rxn04816; gapfilling)
(1S,2R)-Naphthalene epoxide <=> 1-Naphthol (rxn04817; gapfilling)
(1R,2S)-Naphthalene epoxide <=> 2-Naphthol (rxn04818; gapfilling)
NADPH + O2 + H+ + 2-Naphthol => H2O + NADP + 1,2-Naphthalenediol (rxn04827; conditional)
(1S,2R)-Naphthalene epoxide <=> 2-Naphthol (rxn04819; gapfilling)
H2O + (1R,2S)-Naphthalene epoxide <=> 1,2-Dihydronaphthalene-1,2-diol (rxn04820; conditional)
NADP + 1,2-Dihydronaphthalene-1,2-diol <=> NADPH + H+ + 1,2-Naphthalenediol (rxn04822; conditional)
H2O + (1S,2R)-Naphthalene epoxide <=> 1,2-Dihydronaphthalene-1,2-diol (rxn04821; conditional)
NADPH + O2 + H+ + 1,2-Dihydronaphthalene-1,2-diol => H2O + NADP + 1,2-Dihydroxy-3,4-epoxy-1,2,3,4-tetrahydronaphthalene (rxn04823; conditional)
GSH + 1-Nitronaphthalene-7,8-oxide <=> 1-Nitro-7-glutathionyl-8-hydroxy-7,8-dihydronaphthalene (rxn04831; conditional)
GSH + 1-Nitronaphthalene-5,6-oxide <=> 1-Nitro-5-glutathionyl-6-hydroxy-5,6-dihydronaphthalene (rxn04833; conditional)
H2O + 1-Nitronaphthalene-5,6-oxide <=> 1,2-Dihydro-5-nitro-1,2-naphthalenediol (rxn04834; conditional)
NADPH + O2 + H+ + Benzo[a]pyrene-7,8-diol => H2O + NADP + Benzo[a]pyrene-7,8-dihydrodiol-9,10-oxide (rxn04888; conditional)